clobenpropit
Rattus norvegicus, Comparative Toxicogenomics Database, MeSH C086108

Interactions in context:
- [Pyrilamine binds to and results in decreased activity of HRH1 protein] which results in decreased susceptibility to clobenpropit (PMID 16488453)
- [Cimetidine binds to and results in decreased activity of HRH2 protein] which results in decreased susceptibility to clobenpropit (PMID 16488453)
- [4-(1H-imidazol-4-ylmethyl)piperidine binds to and results in increased activity of HRH3 protein] which results in decreased susceptibility to clobenpropit (PMID 16488453)
- clobenpropit binds to and results in decreased activity of HRH3 protein (PMID 12706455)
- [clobenpropit binds to and results in decreased activity of HRH3 protein] which results in decreased susceptibility to Scopolamine (PMID 16488453)
- clobenpropit inhibits the reaction [SLC22A3 protein results in increased uptake of 1-Methyl-4-phenylpyridinium] (PMID 12411423)

Effects on cell and tissue processes:
- [clobenpropit binds to and results in decreased activity of HRH3 protein] inhibits the reaction [[imetit binds to and results in increased activity of HRH3 protein] which results in decreased regulation of blood pressure], in Blood Vessels (PMID 9050021)
- [clobenpropit binds to and results in decreased activity of HRH3 protein] which results in increased regulation of blood pressure, in Blood Vessels (PMID 9050021)
